A KEGG reference pathway (all organisms) (part 1 of 3)

Reaction sequence 1
1. Acetyl-[acyl-carrier protein] + Malonyl-[acyl-carrier protein] => Acetoacetyl-[acp]. Reaction R04355: Acetyl-[acyl-carrier protein] + Malonyl-[acyl-carrier protein] <=> Acetoacetyl-[acp] + CO2 + Acyl-carrier protein [EC 2.3.1.179, 2.3.1.41, 2.3.1.85, 2.3.1.86, 2.3.1.-]. Catalysed by 3-oxoacyl-[acyl-carrier-protein] synthase I (fabB, K00647); fatty acid synthase, animal type (FASN, K00665); fatty acid synthase subunit alpha, fungi type (FAS2, K00667); 3-oxoacyl-[acyl-carrier-protein] synthase II (fabF, OXSM, K09458); fatty acid synthase, bacteria type (fas, K11533). Genes: human FASN, OXSM; budding yeast FAS2, CEM1; Arabidopsis FAB1, AT2G04540, KASI; E. coli fabB, fabF.
2. Acetoacetyl-[acp] <=> (3R)-3-Hydroxybutanoyl-[acyl-carrier protein]. Reaction R04533: (3R)-3-Hydroxybutanoyl-[acyl-carrier protein] + NADP+ <=> Acetoacetyl-[acp] + NADPH + H+ [EC 1.1.1.100, 2.3.1.85, 2.3.1.86, 1.1.1.-, 2.3.1.-]. Catalysed by 3-oxoacyl-[acyl-carrier protein] reductase (fabG, OAR1, K00059); fatty acid synthase, animal type (FASN, K00665); fatty acid synthase subunit alpha, fungi type (FAS2, K00667); fatty acid synthase, bacteria type (fas, K11533); carbonyl reductase 4 / 3-oxoacyl-[acyl-carrier protein] reductase beta subunit (CBR4, K11539). Genes: human FASN, CBR4; budding yeast OAR1, FAS2; Arabidopsis AT1G24360, AT3G03980, AT3G04000, AT4G13180, AT5G18210; E. coli fabG.
3. (3R)-3-Hydroxybutanoyl-[acyl-carrier protein] <=> But-2-enoyl-[acyl-carrier protein]. Reaction R04428: (3R)-3-Hydroxybutanoyl-[acyl-carrier protein] <=> But-2-enoyl-[acyl-carrier protein] + H2O [EC 2.3.1.85, 2.3.1.86, 4.2.1.59, 2.3.1.-, 4.2.1.-]. Catalysed by fatty acid synthase, animal type (FASN, K00665); fatty acid synthase subunit beta, fungi type (FAS1, K00668); 3-hydroxyacyl-[acyl-carrier protein] dehydratase / trans-2-decenoyl-[acyl-carrier protein] isomerase (fabA, K01716); 3-hydroxyacyl-[acyl-carrier-protein] dehydratase (fabZ, K02372); fatty acid synthase, bacteria type (fas, K11533); UDP-3-O-[3-hydroxymyristoyl] N-acetylglucosamine deacetylase / 3-hydroxyacyl-[acyl-carrier-protein] dehydratase (lpxC-fabZ, K16363); 3-hydroxyacyl-thioester dehydratase, animal type (HTD2, K22540); 3-hydroxyacyl-thioester dehydratase, fungi type (HTD2, K22541). Genes: human FASN, HTD2; budding yeast FAS1, HTD2; Arabidopsis AT2G22230, AT5G10160; E. coli fabA, fabZ.
4. But-2-enoyl-[acyl-carrier protein] <=> Butyryl-[acp]. Reaction R04429: Butyryl-[acp] + NAD+ <=> But-2-enoyl-[acyl-carrier protein] + NADH + H+ [EC 1.3.1.9, 2.3.1.-]. Catalysed by enoyl-[acyl-carrier protein] reductase I (fabI, K00208); enoyl-[acyl-carrier protein] reductase / trans-2-enoyl-CoA reductase (NAD+) (fabV, ter, K00209); enoyl-[acyl-carrier protein] reductase II (fabK, K02371); fatty acid synthase, bacteria type (fas, K11533). Genes: Arabidopsis MOD1; E. coli fabI. Alternatively: Reaction R04430: Butyryl-[acp] + NADP+ <=> But-2-enoyl-[acyl-carrier protein] + NADPH + H+ [EC 1.3.1.10, 1.3.1.104, 1.3.1.39, 2.3.1.85, 2.3.1.86, 1.3.1.-]. Catalysed by enoyl-[acyl-carrier protein] reductase I (fabI, K00208); fatty acid synthase, animal type (FASN, K00665); fatty acid synthase subunit beta, fungi type (FAS1, K00668); mitochondrial enoyl-[acyl-carrier protein] reductase / trans-2-enoyl-CoA reductase (MECR, NRBF1, K07512); enoyl-[acyl-carrier protein] reductase III (fabL, K10780). Genes: human FASN, MECR; budding yeast FAS1, ETR1; Arabidopsis MOD1, AT3G45770; E. coli fabI.
5. Butyryl-[acp] + Malonyl-[acyl-carrier protein] => 3-Oxohexanoyl-[acp]. Reaction R04952: Butyryl-[acp] + Malonyl-[acyl-carrier protein] <=> 3-Oxohexanoyl-[acp] + CO2 + Acyl-carrier protein [EC 2.3.1.179, 2.3.1.41, 2.3.1.85, 2.3.1.86, 2.3.1.-]. Catalysed by 3-oxoacyl-[acyl-carrier-protein] synthase I (fabB, K00647); fatty acid synthase, animal type (FASN, K00665); fatty acid synthase subunit alpha, fungi type (FAS2, K00667); 3-oxoacyl-[acyl-carrier-protein] synthase II (fabF, OXSM, K09458); fatty acid synthase, bacteria type (fas, K11533). Genes: human FASN, OXSM; budding yeast FAS2, CEM1; Arabidopsis FAB1, AT2G04540, KASI; E. coli fabB, fabF.
6. 3-Oxohexanoyl-[acp] <=> (3R)-3-Hydroxyhexanoyl-[acyl-carrier protein]. Reaction R04953: (3R)-3-Hydroxyhexanoyl-[acyl-carrier protein] + NADP+ <=> 3-Oxohexanoyl-[acp] + NADPH + H+ [EC 1.1.1.100, 2.3.1.85, 2.3.1.86, 1.1.1.-, 2.3.1.-]. Catalysed by 3-oxoacyl-[acyl-carrier protein] reductase (fabG, OAR1, K00059); fatty acid synthase, animal type (FASN, K00665); fatty acid synthase subunit alpha, fungi type (FAS2, K00667); fatty acid synthase, bacteria type (fas, K11533); carbonyl reductase 4 / 3-oxoacyl-[acyl-carrier protein] reductase beta subunit (CBR4, K11539). Genes: human FASN, CBR4; budding yeast OAR1, FAS2; Arabidopsis AT1G24360, AT3G03980, AT3G04000, AT4G13180, AT5G18210; E. coli fabG.
7. (3R)-3-Hydroxyhexanoyl-[acyl-carrier protein] <=> trans-Hex-2-enoyl-[acp]. Reaction R04954: (3R)-3-Hydroxyhexanoyl-[acyl-carrier protein] <=> trans-Hex-2-enoyl-[acp] + H2O [EC 2.3.1.85, 2.3.1.86, 4.2.1.59, 2.3.1.-, 4.2.1.-]. Catalysed by fatty acid synthase, animal type (FASN, K00665); fatty acid synthase subunit beta, fungi type (FAS1, K00668); 3-hydroxyacyl-[acyl-carrier protein] dehydratase / trans-2-decenoyl-[acyl-carrier protein] isomerase (fabA, K01716); 3-hydroxyacyl-[acyl-carrier-protein] dehydratase (fabZ, K02372); fatty acid synthase, bacteria type (fas, K11533); UDP-3-O-[3-hydroxymyristoyl] N-acetylglucosamine deacetylase / 3-hydroxyacyl-[acyl-carrier-protein] dehydratase (lpxC-fabZ, K16363); 3-hydroxyacyl-thioester dehydratase, animal type (HTD2, K22540); 3-hydroxyacyl-thioester dehydratase, fungi type (HTD2, K22541). Genes: human FASN, HTD2; budding yeast FAS1, HTD2; Arabidopsis AT2G22230, AT5G10160; E. coli fabA, fabZ.
8. trans-Hex-2-enoyl-[acp] <=> Hexanoyl-[acp]. Reaction R04955: Hexanoyl-[acp] + NAD+ <=> trans-Hex-2-enoyl-[acp] + NADH + H+ [EC 1.3.1.9, 2.3.1.-]. Catalysed by enoyl-[acyl-carrier protein] reductase I (fabI, K00208); enoyl-[acyl-carrier protein] reductase / trans-2-enoyl-CoA reductase (NAD+) (fabV, ter, K00209); enoyl-[acyl-carrier protein] reductase II (fabK, K02371); fatty acid synthase, bacteria type (fas, K11533). Genes: Arabidopsis MOD1; E. coli fabI. Alternatively: Reaction R04956: Hexanoyl-[acp] + NADP+ <=> trans-Hex-2-enoyl-[acp] + NADPH + H+ [EC 1.3.1.10, 1.3.1.104, 1.3.1.39, 2.3.1.85, 2.3.1.86, 1.3.1.-]. Catalysed by enoyl-[acyl-carrier protein] reductase I (fabI, K00208); fatty acid synthase, animal type (FASN, K00665); fatty acid synthase subunit beta, fungi type (FAS1, K00668); mitochondrial enoyl-[acyl-carrier protein] reductase / trans-2-enoyl-CoA reductase (MECR, NRBF1, K07512); enoyl-[acyl-carrier protein] reductase III (fabL, K10780). Genes: human FASN, MECR; budding yeast FAS1, ETR1; Arabidopsis MOD1, AT3G45770; E. coli fabI.
9. Hexanoyl-[acp] + Malonyl-[acyl-carrier protein] => 3-Oxooctanoyl-[acp]. Reaction R04957: Hexanoyl-[acp] + Malonyl-[acyl-carrier protein] <=> 3-Oxooctanoyl-[acp] + CO2 + Acyl-carrier protein [EC 2.3.1.179, 2.3.1.41, 2.3.1.85, 2.3.1.86, 2.3.1.-]. Catalysed by 3-oxoacyl-[acyl-carrier-protein] synthase I (fabB, K00647); fatty acid synthase, animal type (FASN, K00665); fatty acid synthase subunit alpha, fungi type (FAS2, K00667); 3-oxoacyl-[acyl-carrier-protein] synthase II (fabF, OXSM, K09458); fatty acid synthase, bacteria type (fas, K11533). Genes: human FASN, OXSM; budding yeast FAS2, CEM1; Arabidopsis FAB1, AT2G04540, KASI; E. coli fabB, fabF.
10. 3-Oxooctanoyl-[acp] <=> (3R)-3-Hydroxyoctanoyl-[acyl-carrier protein]. Reaction R04536: (3R)-3-Hydroxyoctanoyl-[acyl-carrier protein] + NADP+ <=> 3-Oxooctanoyl-[acp] + NADPH + H+ [EC 1.1.1.100, 2.3.1.85, 2.3.1.86, 1.1.1.-, 2.3.1.-]. Catalysed by 3-oxoacyl-[acyl-carrier protein] reductase (fabG, OAR1, K00059); fatty acid synthase, animal type (FASN, K00665); fatty acid synthase subunit alpha, fungi type (FAS2, K00667); fatty acid synthase, bacteria type (fas, K11533); carbonyl reductase 4 / 3-oxoacyl-[acyl-carrier protein] reductase beta subunit (CBR4, K11539). Genes: human FASN, CBR4; budding yeast OAR1, FAS2; Arabidopsis AT1G24360, AT3G03980, AT3G04000, AT4G13180, AT5G18210; E. coli fabG.
11. (3R)-3-Hydroxyoctanoyl-[acyl-carrier protein] <=> trans-Oct-2-enoyl-[acp]. Reaction R04537: (3R)-3-Hydroxyoctanoyl-[acyl-carrier protein] <=> trans-Oct-2-enoyl-[acp] + H2O [EC 2.3.1.85, 2.3.1.86, 4.2.1.59, 2.3.1.-, 4.2.1.-]. Catalysed by fatty acid synthase, animal type (FASN, K00665); fatty acid synthase subunit beta, fungi type (FAS1, K00668); 3-hydroxyacyl-[acyl-carrier protein] dehydratase / trans-2-decenoyl-[acyl-carrier protein] isomerase (fabA, K01716); 3-hydroxyacyl-[acyl-carrier-protein] dehydratase (fabZ, K02372); fatty acid synthase, bacteria type (fas, K11533); UDP-3-O-[3-hydroxymyristoyl] N-acetylglucosamine deacetylase / 3-hydroxyacyl-[acyl-carrier-protein] dehydratase (lpxC-fabZ, K16363); 3-hydroxyacyl-thioester dehydratase, animal type (HTD2, K22540); 3-hydroxyacyl-thioester dehydratase, fungi type (HTD2, K22541). Genes: human FASN, HTD2; budding yeast FAS1, HTD2; Arabidopsis AT2G22230, AT5G10160; E. coli fabA, fabZ.
12. trans-Oct-2-enoyl-[acp] <=> Octanoyl-[acp]. Reaction R04958: Octanoyl-[acp] + NAD+ <=> trans-Oct-2-enoyl-[acp] + NADH + H+ [EC 1.3.1.9, 2.3.1.-]. Catalysed by enoyl-[acyl-carrier protein] reductase I (fabI, K00208); enoyl-[acyl-carrier protein] reductase / trans-2-enoyl-CoA reductase (NAD+) (fabV, ter, K00209); enoyl-[acyl-carrier protein] reductase II (fabK, K02371); fatty acid synthase, bacteria type (fas, K11533). Genes: Arabidopsis MOD1; E. coli fabI. Alternatively: Reaction R04959: Octanoyl-[acp] + NADP+ <=> trans-Oct-2-enoyl-[acp] + NADPH + H+ [EC 1.3.1.10, 1.3.1.104, 1.3.1.39, 2.3.1.85, 2.3.1.86, 1.3.1.-]. Catalysed by enoyl-[acyl-carrier protein] reductase I (fabI, K00208); fatty acid synthase, animal type (FASN, K00665); fatty acid synthase subunit beta, fungi type (FAS1, K00668); mitochondrial enoyl-[acyl-carrier protein] reductase / trans-2-enoyl-CoA reductase (MECR, NRBF1, K07512); enoyl-[acyl-carrier protein] reductase III (fabL, K10780). Genes: human FASN, MECR; budding yeast FAS1, ETR1; Arabidopsis MOD1, AT3G45770; E. coli fabI.
13. Octanoyl-[acp] + Malonyl-[acyl-carrier protein] => 3-Oxodecanoyl-[acp]. Reaction R04960: Octanoyl-[acp] + Malonyl-[acyl-carrier protein] <=> 3-Oxodecanoyl-[acp] + CO2 + Acyl-carrier protein [EC 2.3.1.179, 2.3.1.41, 2.3.1.85, 2.3.1.86, 2.3.1.-]. Catalysed by 3-oxoacyl-[acyl-carrier-protein] synthase I (fabB, K00647); fatty acid synthase, animal type (FASN, K00665); fatty acid synthase subunit alpha, fungi type (FAS2, K00667); 3-oxoacyl-[acyl-carrier-protein] synthase II (fabF, OXSM, K09458); fatty acid synthase, bacteria type (fas, K11533). Genes: human FASN, OXSM; budding yeast FAS2, CEM1; Arabidopsis FAB1, AT2G04540, KASI; E. coli fabB, fabF.
14. 3-Oxodecanoyl-[acp] <=> (3R)-3-Hydroxydecanoyl-[acyl-carrier protein]. Reaction R04534: (3R)-3-Hydroxydecanoyl-[acyl-carrier protein] + NADP+ <=> 3-Oxodecanoyl-[acp] + NADPH [EC 1.1.1.100, 2.3.1.85, 2.3.1.86, 1.1.1.-, 2.3.1.-]. Catalysed by 3-oxoacyl-[acyl-carrier protein] reductase (fabG, OAR1, K00059); fatty acid synthase, animal type (FASN, K00665); fatty acid synthase subunit alpha, fungi type (FAS2, K00667); fatty acid synthase, bacteria type (fas, K11533); carbonyl reductase 4 / 3-oxoacyl-[acyl-carrier protein] reductase beta subunit (CBR4, K11539). Genes: human FASN, CBR4; budding yeast OAR1, FAS2; Arabidopsis AT1G24360, AT3G03980, AT3G04000, AT4G13180, AT5G18210; E. coli fabG.
15. (3R)-3-Hydroxydecanoyl-[acyl-carrier protein] <=> trans-Dec-2-enoyl-[acp]. Reaction R04535: (3R)-3-Hydroxydecanoyl-[acyl-carrier protein] <=> trans-Dec-2-enoyl-[acp] + H2O [EC 2.3.1.85, 2.3.1.86, 4.2.1.59, 2.3.1.-, 4.2.1.-]. Catalysed by fatty acid synthase, animal type (FASN, K00665); fatty acid synthase subunit beta, fungi type (FAS1, K00668); 3-hydroxyacyl-[acyl-carrier protein] dehydratase / trans-2-decenoyl-[acyl-carrier protein] isomerase (fabA, K01716); 3-hydroxyacyl-[acyl-carrier-protein] dehydratase (fabZ, K02372); fatty acid synthase, bacteria type (fas, K11533); UDP-3-O-[3-hydroxymyristoyl] N-acetylglucosamine deacetylase / 3-hydroxyacyl-[acyl-carrier-protein] dehydratase (lpxC-fabZ, K16363); 3-hydroxyacyl-thioester dehydratase, animal type (HTD2, K22540); 3-hydroxyacyl-thioester dehydratase, fungi type (HTD2, K22541). Genes: human FASN, HTD2; budding yeast FAS1, HTD2; Arabidopsis AT2G22230, AT5G10160; E. coli fabA, fabZ.
16. trans-Dec-2-enoyl-[acp] <=> Decanoyl-[acp]. Reaction R04961: Decanoyl-[acp] + NAD+ <=> trans-Dec-2-enoyl-[acp] + NADH + H+ [EC 1.3.1.9, 2.3.1.-]. Catalysed by enoyl-[acyl-carrier protein] reductase I (fabI, K00208); enoyl-[acyl-carrier protein] reductase / trans-2-enoyl-CoA reductase (NAD+) (fabV, ter, K00209); enoyl-[acyl-carrier protein] reductase II (fabK, K02371); fatty acid synthase, bacteria type (fas, K11533). Genes: Arabidopsis MOD1; E. coli fabI. Alternatively: Reaction R04962: Decanoyl-[acp] + NADP+ <=> trans-Dec-2-enoyl-[acp] + NADPH + H+ [EC 1.3.1.10, 1.3.1.104, 1.3.1.39, 2.3.1.85, 2.3.1.86, 1.3.1.-]. Catalysed by enoyl-[acyl-carrier protein] reductase I (fabI, K00208); fatty acid synthase, animal type (FASN, K00665); fatty acid synthase subunit beta, fungi type (FAS1, K00668); mitochondrial enoyl-[acyl-carrier protein] reductase / trans-2-enoyl-CoA reductase (MECR, NRBF1, K07512); enoyl-[acyl-carrier protein] reductase III (fabL, K10780). Genes: human FASN, MECR; budding yeast FAS1, ETR1; Arabidopsis MOD1, AT3G45770; E. coli fabI.
17. Decanoyl-[acp] + Malonyl-[acyl-carrier protein] => 3-Oxododecanoyl-[acp]. Reaction R04963: Decanoyl-[acp] + Malonyl-[acyl-carrier protein] <=> 3-Oxododecanoyl-[acp] + CO2 + Acyl-carrier protein [EC 2.3.1.179, 2.3.1.41, 2.3.1.85, 2.3.1.86, 2.3.1.-]. Catalysed by 3-oxoacyl-[acyl-carrier-protein] synthase I (fabB, K00647); fatty acid synthase, animal type (FASN, K00665); fatty acid synthase subunit alpha, fungi type (FAS2, K00667); 3-oxoacyl-[acyl-carrier-protein] synthase II (fabF, OXSM, K09458); fatty acid synthase, bacteria type (fas, K11533). Genes: human FASN, OXSM; budding yeast FAS2, CEM1; Arabidopsis FAB1, AT2G04540, KASI; E. coli fabB, fabF.
18. 3-Oxododecanoyl-[acp] <=> (3R)-3-Hydroxydodecanoyl-[acyl-carrier protein]. Reaction R04964: (3R)-3-Hydroxydodecanoyl-[acyl-carrier protein] + NADP+ <=> 3-Oxododecanoyl-[acp] + NADPH + H+ [EC 1.1.1.100, 2.3.1.85, 2.3.1.86, 1.1.1.-, 2.3.1.-]. Catalysed by 3-oxoacyl-[acyl-carrier protein] reductase (fabG, OAR1, K00059); fatty acid synthase, animal type (FASN, K00665); fatty acid synthase subunit alpha, fungi type (FAS2, K00667); fatty acid synthase, bacteria type (fas, K11533); carbonyl reductase 4 / 3-oxoacyl-[acyl-carrier protein] reductase beta subunit (CBR4, K11539). Genes: human FASN, CBR4; budding yeast OAR1, FAS2; Arabidopsis AT1G24360, AT3G03980, AT3G04000, AT4G13180, AT5G18210; E. coli fabG.
19. (3R)-3-Hydroxydodecanoyl-[acyl-carrier protein] <=> trans-Dodec-2-enoyl-[acp]. Reaction R04965: (3R)-3-Hydroxydodecanoyl-[acyl-carrier protein] <=> trans-Dodec-2-enoyl-[acp] + H2O [EC 2.3.1.85, 2.3.1.86, 4.2.1.59, 2.3.1.-, 4.2.1.-]. Catalysed by fatty acid synthase, animal type (FASN, K00665); fatty acid synthase subunit beta, fungi type (FAS1, K00668); 3-hydroxyacyl-[acyl-carrier protein] dehydratase / trans-2-decenoyl-[acyl-carrier protein] isomerase (fabA, K01716); 3-hydroxyacyl-[acyl-carrier-protein] dehydratase (fabZ, K02372); fatty acid synthase, bacteria type (fas, K11533); UDP-3-O-[3-hydroxymyristoyl] N-acetylglucosamine deacetylase / 3-hydroxyacyl-[acyl-carrier-protein] dehydratase (lpxC-fabZ, K16363); 3-hydroxyacyl-thioester dehydratase, animal type (HTD2, K22540); 3-hydroxyacyl-thioester dehydratase, fungi type (HTD2, K22541). Genes: human FASN, HTD2; budding yeast FAS1, HTD2; Arabidopsis AT2G22230, AT5G10160; E. coli fabA, fabZ.
20. trans-Dodec-2-enoyl-[acp] <=> Dodecanoyl-[acyl-carrier protein]. Reaction R04724: Dodecanoyl-[acyl-carrier protein] + NAD+ <=> trans-Dodec-2-enoyl-[acp] + NADH + H+ [EC 1.3.1.9, 2.3.1.-]. Catalysed by enoyl-[acyl-carrier protein] reductase I (fabI, K00208); enoyl-[acyl-carrier protein] reductase / trans-2-enoyl-CoA reductase (NAD+) (fabV, ter, K00209); enoyl-[acyl-carrier protein] reductase II (fabK, K02371); fatty acid synthase, bacteria type (fas, K11533). Genes: Arabidopsis MOD1; E. coli fabI. Alternatively: Reaction R04725: Dodecanoyl-[acyl-carrier protein] + NADP+ <=> trans-Dodec-2-enoyl-[acp] + NADPH + H+ [EC 1.3.1.10, 1.3.1.104, 1.3.1.39, 2.3.1.85, 2.3.1.86, 1.3.1.-]. Catalysed by enoyl-[acyl-carrier protein] reductase I (fabI, K00208); fatty acid synthase, animal type (FASN, K00665); fatty acid synthase subunit beta, fungi type (FAS1, K00668); mitochondrial enoyl-[acyl-carrier protein] reductase / trans-2-enoyl-CoA reductase (MECR, NRBF1, K07512); enoyl-[acyl-carrier protein] reductase III (fabL, K10780). Genes: human FASN, MECR; budding yeast FAS1, ETR1; Arabidopsis MOD1, AT3G45770; E. coli fabI.
21. Dodecanoyl-[acyl-carrier protein] + Malonyl-[acyl-carrier protein] => 3-Oxotetradecanoyl-[acp]. Reaction R04726: Dodecanoyl-[acyl-carrier protein] + Malonyl-[acyl-carrier protein] <=> 3-Oxotetradecanoyl-[acp] + CO2 + Acyl-carrier protein [EC 2.3.1.179, 2.3.1.41, 2.3.1.85, 2.3.1.86, 2.3.1.-]. Catalysed by 3-oxoacyl-[acyl-carrier-protein] synthase I (fabB, K00647); fatty acid synthase, animal type (FASN, K00665); fatty acid synthase subunit alpha, fungi type (FAS2, K00667); 3-oxoacyl-[acyl-carrier-protein] synthase II (fabF, OXSM, K09458); fatty acid synthase, bacteria type (fas, K11533). Genes: human FASN, OXSM; budding yeast FAS2, CEM1; Arabidopsis FAB1, AT2G04540, KASI; E. coli fabB, fabF.
22. 3-Oxotetradecanoyl-[acp] <=> (3R)-3-Hydroxytetradecanoyl-[acyl-carrier protein]. Reaction R04566: (3R)-3-Hydroxytetradecanoyl-[acyl-carrier protein] + NADP+ <=> 3-Oxotetradecanoyl-[acp] + NADPH + H+ [EC 1.1.1.100, 2.3.1.85, 2.3.1.86, 1.1.1.-, 2.3.1.-]. Catalysed by 3-oxoacyl-[acyl-carrier protein] reductase (fabG, OAR1, K00059); fatty acid synthase, animal type (FASN, K00665); fatty acid synthase subunit alpha, fungi type (FAS2, K00667); fatty acid synthase, bacteria type (fas, K11533); carbonyl reductase 4 / 3-oxoacyl-[acyl-carrier protein] reductase beta subunit (CBR4, K11539). Genes: human FASN, CBR4; budding yeast OAR1, FAS2; Arabidopsis AT1G24360, AT3G03980, AT3G04000, AT4G13180, AT5G18210; E. coli fabG.

Name of this pathway: Fatty acid biosynthesis
KEGG reference pathway map00061
Class: Metabolism > Lipid metabolism
